Compound: Taxa-4(20),11(12)-dien-5alpha-ol
KEGG compound C11895
Also called: Taxa-4(20),11-dien-5alpha-ol

Properties
- Formula: C20H32O
- Exact mass: 288.2453
- Mol weight: 288.47

Reactions
- Taxa-4(5),11(12)-diene + [Reduced NADPH---hemoprotein reductase] + Oxygen <=> Taxa-4(20),11(12)-dien-5alpha-ol + [Oxidized NADPH---hemoprotein reductase] + H2O (R06306, EC 1.14.14.176)
- Taxa-4(20),11(12)-dien-5alpha-ol + Acetyl-CoA <=> Taxa-4(20),11(12)-dien-5alpha-yl acetate + CoA (R06307, EC 2.3.1.162)
- Taxa-4(20),11(12)-dien-5alpha-ol + [Reduced NADPH---hemoprotein reductase] + Oxygen <=> Taxa-4(20),11(12)-dien-5alpha,13alpha-diol + [Oxidized NADPH---hemoprotein reductase] + H2O (R06308, EC 1.14.14.106)

Pathways
- Diterpenoid biosynthesis (map00904)
- Metabolic pathways (map01100)
- Biosynthesis of secondary metabolites (map01110)

Classification
- Lipids > PR  Prenol lipids > PR01 Isoprenoids > PR0104 C20 isoprenoids (diterpenes) > PR010439 Taxane and Abeotaxane diterpenoids

Cross-references
- CAS: 178888-02-3
- PubChem: 14057
- LIPIDMAPS: LMPR0104390003
- NIKKAJI: J1.110.894F
